Pathway figure: TGF/Smad pathway
Paper: Colorectal carcinogenesis: Insights into the cell death and signal transduction pathways: A review. Ashok kumar Pandurangan, et al. World J Gastrointest Oncol. 2018 Sep 15;10(9):244-259. PMC6147765, F5
Automatic matches of the figure's words to Mus musculus gene names (unchecked): Smad2, Smad3, Smad4

Caption: TGF/Smad pathway. TGFβ signalling is initiated via the binding of the TGFβ1 ligand to receptor II, which promotes dimerization between receptor II and receptor I and the subsequent transphosphorylation of TGFβRI. Activated TGFβRI therein phosphorylates and activates receptor-regulated Smads (Smad2 and Smad3). Phosphorylated Smads, along with co-Smads, form a trimeric complex and translocate to the nucleus to induce the transcription of target genes and promote cell growth and survival. TGF: Transforming growth factor.
